S1a-S2a:*-C1b:R-R
KEGG reaction class RC00815 (atom-type changes at the reaction centre, the different atoms and the matched atoms)

## Substrate-product pairs
  Thiol / L-Cysteine-S-conjugate
  Alkyl thiol / S-Alkyl-L-cysteine
  Aryl thiol / L-Cysteine-S-conjugate

## Reactions
  L-Cysteine-S-conjugate + H2O <=> Thiol + Ammonia + Pyruvate (R12188)
  S-Alkyl-L-cysteine + H2O <=> Alkyl thiol + Ammonia + Pyruvate (R02953)
  L-Cysteine-S-conjugate + H2O <=> Aryl thiol + Ammonia + Pyruvate (R03528)

## Orthologs
  kynurenine---oxoglutarate transaminase / cysteine-S-conjugate beta-lyase / glutamine---phenylpyruvate transaminase [EC:2.6.1.7 4.4.1.13 2.6.1.64] (K00816)
  cysteine-S-conjugate beta-lyase [EC:4.4.1.13] (K01760)
  cysteine-S-conjugate beta-lyase [EC:4.4.1.13] (K14155)
